Reaction: Lochnericine (MNXM1372049) + NADP(+) (MNXM5) + H2O (WATER) = H(+) (MNXM1) + (-)-tabersonine (MNXM728250) + O2 (MNXM735438) + NADPH (MNXM738702)
Mass and charge balanced.

The same reaction in each source database:
- ModelSEED: NADPH + O2 + H+ + Tabersonine = H2O + NADP + Lochnericine

Names: R05866

Source identifiers: ModelSEED rxn04097
MetaNetX MNXR195894
